Pathway: L-lysine biosynthesis via DAP pathway
Organism: Helicobacter pylori (strain ATCC 700392 / 26695) (Campylobacter pylori)

Class: Amino-acid biosynthesis

Sub-pathway: (S)-tetrahydrodipicolinate from L-aspartate
Step 1 of 4: Aspartokinase, gene lysC (HP_1229), UniProt O25827, EC 2.7.2.4
  L-aspartate + ATP = 4-phospho-L-aspartate + ADP [RHEA:23776]
Step 2 of 4: Aspartate-semialdehyde dehydrogenase, gene asd (HP_1189), UniProt O25801, EC 1.2.1.11
  L-aspartate 4-semialdehyde + phosphate + NADP(+) = 4-phospho-L-aspartate + NADPH + H(+) [RHEA:24284]
  Evidence for the pathway: by sequence model
Step 3 of 4: 4-hydroxy-tetrahydrodipicolinate synthase, gene dapA (HP_1013), UniProt O25657, EC 4.3.3.7
  L-aspartate 4-semialdehyde + pyruvate = (2S,4S)-4-hydroxy-2,3,4,5-tetrahydrodipicolinate + H2O + H(+) [RHEA:34171]
  Location: Cytoplasm
  Function: Catalyzes the condensation of (S)-aspartate-beta-semialdehyde [(S)-ASA] and pyruvate to 4-hydroxy-tetrahydrodipicolinate (HTPA).
  Evidence for the pathway: by sequence model
Step 4 of 4: 4-hydroxy-tetrahydrodipicolinate reductase, gene dapB (HP_0510), UniProt P94844, EC 1.17.1.8
  (S)-2,3,4,5-tetrahydrodipicolinate + NAD(+) + H2O = (2S,4S)-4-hydroxy-2,3,4,5-tetrahydrodipicolinate + NADH + H(+) [RHEA:35323]
  (S)-2,3,4,5-tetrahydrodipicolinate + NADP(+) + H2O = (2S,4S)-4-hydroxy-2,3,4,5-tetrahydrodipicolinate + NADPH + H(+) [RHEA:35331]
  Location: Cytoplasm
  Function: Catalyzes the conversion of 4-hydroxy-tetrahydrodipicolinate (HTPA) to tetrahydrodipicolinate.
  Evidence for the pathway: by sequence model

Sub-pathway: LL-2,6-diaminopimelate from (S)-tetrahydrodipicolinate (succinylase route)
Step 1 of 3: 2,3,4,5-tetrahydropyridine-2,6-dicarboxylate N-succinyltransferase, gene dapD (HP_0626), UniProt O25343, EC 2.3.1.117
  (S)-2,3,4,5-tetrahydrodipicolinate + succinyl-CoA + H2O = (S)-2-succinylamino-6-oxoheptanedioate + CoA [RHEA:17325]
  Location: Cytoplasm
  Evidence for the pathway: by sequence model
Step 3 of 3: Succinyl-diaminopimelate desuccinylase, gene dapE (HP_0212), UniProt O25002, EC 3.5.1.18
  N-succinyl-(2S,6S)-2,6-diaminopimelate + H2O = (2S,6S)-2,6-diaminopimelate + succinate [RHEA:22608]
  Cofactors: Zn(2+), Co(2+)
  Function: Catalyzes the hydrolysis of N-succinyl-L,L-diaminopimelic acid (SDAP), forming succinate and LL-2,6-diaminopimelate (DAP), an intermediate involved in the bacterial biosynthesis of lysine and meso-diaminopimelic acid, an essential component of bacterial cell walls.
  Evidence for the pathway: by sequence model

Sub-pathway: DL-2,6-diaminopimelate from LL-2,6-diaminopimelate
Step 1 of 1: Diaminopimelate epimerase, gene dapF (HP_0566), UniProt O25290, EC 5.1.1.7
  (2S,6S)-2,6-diaminopimelate = meso-2,6-diaminopimelate [RHEA:15393]
  Location: Cytoplasm
  Function: Catalyzes the stereoinversion of LL-2,6-diaminopimelate (L,L-DAP) to meso-diaminopimelate (meso-DAP), a precursor of L-lysine and an essential component of the bacterial peptidoglycan.
  Evidence for the pathway: by sequence model

Sub-pathway: L-lysine from DL-2,6-diaminopimelate
Step 1 of 1: Diaminopimelate decarboxylase, gene lysA (HP_0290), UniProt P56129, EC 4.1.1.20
  meso-2,6-diaminopimelate + H(+) = L-lysine + CO2 [RHEA:15101]
  Cofactors: pyridoxal 5'-phosphate
  Evidence for the pathway: by sequence model
